ligand
Organism: Homo sapiens
Source: scConnect, functional category of intercellular communication

Members (278):
- ADCYAP1, ADM, ADM2, AGRP, AGT, AMH, ANGPT1, ANGPT4, ANXA1, APELA, APLN, AREG, AVP, BDNF, BMP10, BMP2, BMP4, BMP5, BMP6, BMP7, BMP8A, BMP8B, BTC, CALCA, CALCB, CCK, CCL1, CCL11, CCL13, CCL14, CCL15, CCL16, CCL17, CCL18, CCL2, CCL20, CCL21, CCL22, CCL23, CCL24, CCL25, CCL26, CCL27, CCL28, CCL3, CCL4, CCL5, CCL7, CCL8, CD274
- CD40LG, CD70, CHGB, CLUL1, COPA, CORT, CRH, CSF1, CSF2, CSF3, CSHL1, CTF1, CX3CL1, CXCL1, CXCL10, CXCL11, CXCL12, CXCL13, CXCL17, CXCL2, CXCL3, CXCL5, CXCL6, CXCL8, CXCL9, EDA, EDN1, EDN2, EDN3, EGF, ENHO, EPGN, EPO, EREG, FASLG, FLRT3, FLT3LG, GAL, GALP, GAS6, GAST, GCG, GDF1, GDF10, GDF15, GDF2, GDF3, GDF7, GDF9, GH1
- GH2, GHRH, GHRL, GIP, GNRH1, GNRH2, GPR15LG, GRP, GUCA1A, GUCA1B, GUCA2A, GUCA2B, HBEGF, HCRT, HGF, IAPP, IFNA10, IFNA14, IFNA16, IFNA17, IFNA2, IFNA21, IFNA4, IFNA5, IFNA6, IFNA7, IFNA8, IFNB1, IFNG, IFNK, IFNL1, IFNL2, IFNL3, IFNW1, IGF1, IGF2, IL10, IL11, IL13, IL15, IL17A, IL17B, IL17C, IL17F, IL18, IL19, IL1A, IL1B, IL1RN, IL2
- IL20, IL21, IL22, IL24, IL25, IL3, IL31, IL33, IL34, IL36A, IL36B, IL36G, IL36RN, IL37, IL4, IL5, IL6, IL7, IL9, INHBA, INHBB, INS, INSL3, INSL5, KISS1, KITLG, KNG1, LEAP2, LEP, LIF, LTA, MANSC1, MAPT, MLN, MSMB, MST1, MSTN, MT-RNR2, NCR3LG1, NDP, NGF, NMB, NMS, NMU, NPB, NPFF, NPPA, NPPB, NPPC, NPS
- NPVF, NPW, NPY, NRG1, NRG2, NRG3, NRG4, NTF3, NTF4, NTS, OSM, OSTN, OXT, PCSK1N, PDGFC, PDYN, PENK, PMCH, PNOC, POMC, PPBP, PPY, PRL, PRLH, PROK1, PROK2, PTH2, PTHLH, PYY, QRFP, RARRES2, RLN1, RLN3, RSPO1, RSPO2, RSPO3, RSPO4, SAA1, SCT, SPAG11B, SST, TAC1, TAC3, TAC4, TGFA, TGFB1, TGFB2, TGFB3, THPO, TNF
- TNFSF10, TNFSF11, TNFSF12, TNFSF13, TNFSF13B, TNFSF14, TNFSF15, TNFSF18, TNFSF4, TNFSF8, TNFSF9, TRH, TSLP, UCN, UCN2, UCN3, UTS2, UTS2B, VEGFA, VEGFB, VEGFC, VEGFD, VIP, WNT3A, WNT4, WNT5A, XCL1, XCL2